Curated chemical-gene interactions, Comparative Toxicogenomics Database
Organism: Equus caballus

The compound results in decreased activity of protein:
- BCHE (PMID 18656440)

Compound: pararosaniline (MeSH C005409)
